Regulator: FOXP1 (forkhead box P1)
Species: Homo sapiens
Database: CollecTRI2
Regulator class: DNA-binding transcription factor
Content: signed links from curated resources and from text mining of abstracts (ExTRI2); counts in brackets are statements of an increase or a decrease

Activated targets (61):
- ABCG2 (ATP binding cassette subfamily G member 2 (JR blood group)): ExTRI2; PMID 26654944
- AGGF1 (angiogenic factor with G-patch and FHA domains 1): ExTRI2; PMID 29499945
- ARIH2 (ariadne RBR E3 ubiquitin protein ligase 2): ExTRI2; PMID 36564038
- ATG14 (autophagy related 14): ExTRI2; PMID 31885310
- BCL2L1 (BCL2 like 1): ExTRI2; PMID 29507226
- BRCA1 (BRCA1 DNA repair associated): ExTRI2; PMID 26152113
- CASC21 (cancer susceptibility 21): ExTRI2 (2 up, 0 down); PMID 32584787
- CCN2 (cellular communication network factor 2): ExTRI2; PMID 30662612
- CCND1 (cyclin D1): ExTRI2; PMID 35098439, 30170733
- CDKN1C (cyclin dependent kinase inhibitor 1C): ExTRI2, NTNU Curated (2 up, 0 down); PMID 21606195
- DUSP12 (dual specificity phosphatase 12): ExTRI2; PMID 37614418
- E2F1 (E2F transcription factor 1): ExTRI2 (2 up, 0 down); PMID 30170733, 27618020
- EGR1 (early growth response 1): ExTRI2; PMID 21683954
- FAM225A (family with sequence similarity 225 member A): ExTRI2; PMID 33006432
- FBXL7 (F-box and leucine rich repeat protein 7): ExTRI2; PMID 28218735
- FGF16 (fibroblast growth factor 16): ExTRI2; PMID 20713518
- FGF17 (fibroblast growth factor 17): ExTRI2; PMID 20713518
- FGF20 (fibroblast growth factor 20): ExTRI2; PMID 20713518
- FGF3 (fibroblast growth factor 3): ExTRI2; PMID 20713518
- FOXP2 (forkhead box P2): ExTRI2; PMID 28507505
- FOXP3 (forkhead box P3): ExTRI2 (3 up, 0 down); PMID 30367168, 31125332
- FOXQ1 (forkhead box Q1): ExTRI2; PMID 24211718
- FUNDC1 (FUN14 domain containing 1): ExTRI2; PMID 37625686
- GDF3 (growth differentiation factor 3): ExTRI2; PMID 21924763
- GINS1 (GINS complex subunit 1): ExTRI2; PMID 37576391
- GPR132 (G protein-coupled receptor 132): ExTRI2 (2 up, 0 down); PMID 27588474
- HDAC4 (histone deacetylase 4): ExTRI2; PMID 30831269
- HOPX (HOP homeobox): ExTRI2; PMID 17428829
- IKZF2 (IKAROS family zinc finger 2): ExTRI2; PMID 30367168
- IL2RA (interleukin 2 receptor subunit alpha): ExTRI2; PMID 30643266
- IRF1 (interferon regulatory factor 1): ExTRI2; PMID 36952469
- KCNJ2 (potassium inwardly rectifying channel subfamily J member 2): ExTRI2; PMID 33402705
- KCNJ4 (potassium inwardly rectifying channel subfamily J member 4): ExTRI2; PMID 33402705
- KCNK2 (potassium two pore domain channel subfamily K member 2): ExTRI2; PMID 33402705
- MYCN (MYCN proto-oncogene, bHLH transcription factor): ExTRI2; PMID 17428829
- MYH6 (myosin heavy chain 6): ExTRI2; PMID 21606195
- NANOG (Nanog homeobox): ExTRI2 (2 up, 0 down); PMID 21924763, 26654944
- NR5A2 (nuclear receptor subfamily 5 group A member 2): ExTRI2; PMID 21924763
- NRP1 (neuropilin 1): ExTRI2; PMID 30367168
- PIK3IP1 (phosphoinositide-3-kinase interacting protein 1): ExTRI2 (2 up, 0 down); PMID 35000528
- PITX3 (paired like homeodomain 3): ExTRI2, SIGNOR (3 up, 0 down); PMID 20175877
- PLOD2 (procollagen-lysine,2-oxoglutarate 5-dioxygenase 2): ExTRI2; PMID 31170987
- POU5F1 (POU class 5 homeobox 1): ExTRI2 (2 up, 0 down); PMID 26654944, 21924763
- PPP1R1B (protein phosphatase 1 regulatory inhibitor subunit 1B): ExTRI2 (2 up, 0 down); PMID 27154297
- PROX1 (prospero homeobox 1): ExTRI2; PMID 22805777
- RAD9A (RAD9 checkpoint clamp component A): ExTRI2; PMID 34298089
- RAG1 (recombination activating 1): TRRUST, Pavlidis2021, DoRothEA_A; PMID 21655267
- RAG2 (recombination activating 2): Pavlidis2021; PMID 21655267
- RB1 (RB transcriptional corepressor 1): ExTRI2; PMID 30170733
- SESN1 (sestrin 1): ExTRI2 (2 up, 0 down); PMID 35043753
- SIRT1 (sirtuin 1): ExTRI2; PMID 36930820
- SMAD2 (SMAD family member 2): ExTRI2; PMID 35545535
- SOX2 (SRY-box transcription factor 2): ExTRI2; PMID 26654944
- SOX4 (SRY-box transcription factor 4): ExTRI2; PMID 15342473
- SSBP1 (single stranded DNA binding protein 1): ExTRI2; PMID 30415472
- STAT1 (signal transducer and activator of transcription 1): ExTRI2; PMID 36918560
- STAT3 (signal transducer and activator of transcription 3): ExTRI2; PMID 37663229
- TTN-AS1 (TTN antisense RNA 1): ExTRI2; PMID 34584569
- TUG1 (taurine up-regulated 1): ExTRI2; PMID 35124178
- U2AF2 (U2 small nuclear RNA auxiliary factor 2): ExTRI2; PMID 34514002
- VEGFA (vascular endothelial growth factor A): ExTRI2 (2 up, 0 down); PMID 35248156, 35695913

Repressed targets (75):
- IRF4 (interferon regulatory factor 4): ExTRI2; PMID 26289642
- SCGB1A1 (secretoglobin family 1A member 1): ExTRI2, GOA (0 up, 2 down); PMID 11358962
- PRM3 (protamine 3): ExTRI2; PMID 28890397, 31271729
- EDN1 (endothelin 1): ExTRI2; PMID 31177814
- IL9 (interleukin 9): ExTRI2 (0 up, 3 down); PMID 29018172, 34234100
- CDKN2A (cyclin dependent kinase inhibitor 2A): ExTRI2 (0 up, 2 down); PMID 28240601, 30170733
- NPPA (natriuretic peptide A): ExTRI2; PMID 21606195
- HTRA3 (HtrA serine peptidase 3): ExTRI2 (0 up, 2 down); PMID 37527738
- ADIPOQ (adiponectin, C1Q and collagen domain containing): ExTRI2 (0 up, 2 down); PMID 34131944
- IL7R (interleukin 7 receptor): ExTRI2, NTNU Curated (0 up, 2 down); PMID 21532575, 21587312
- XBP1 (X-box binding protein 1): ExTRI2; PMID 26289642
- IL6 (interleukin 6): ExTRI2, CytReg (0 up, 5 down); PMID 20185820, 35043753, 36221131, 33995361
- KLK3 (kallikrein related peptidase 3): TRRUST, SIGNOR, DoRothEA_A (0 up, 5 down); PMID 18640093
- GJA1 (gap junction protein alpha 1): ExTRI2, NTNU Curated (0 up, 2 down); PMID 21606195
- TPM1 (tropomyosin 1): ExTRI2; PMID 35857351
- PLAT (plasminogen activator, tissue type): ExTRI2; PMID 31271729
- CTLA4 (cytotoxic T-lymphocyte associated protein 4): ExTRI2 (1 up, 1 down); PMID 31125332, 29212910, 30643266
- CD74 (CD74 molecule): ExTRI2; PMID 26500140
- HADHB (hydroxyacyl-CoA dehydrogenase trifunctional multienzyme complex subunit beta): ExTRI2 (1 up, 3 down); PMID 31271729, 28890397
- CTBP1 (C-terminal binding protein 1): ExTRI2; PMID 28408745
- MYH7 (myosin heavy chain 7): ExTRI2, NTNU Curated (0 up, 2 down); PMID 21606195
- NFATC2 (nuclear factor of activated T cells 2): ExTRI2 (0 up, 3 down); PMID 27859969
- CYBB (cytochrome b-245 beta chain): ExTRI2; PMID 31494106
- SEMA5B (semaphorin 5B): SIGNOR (0 up, 3 down); PMID 24023716
- HLA-DRA (major histocompatibility complex, class II, DR alpha): ExTRI2; PMID 26500140
- SERPINF1 (serpin family F member 1): ExTRI2; PMID 35695913
- TNF (tumor necrosis factor): ExTRI2; PMID 35043753
- PRDM1 (PR/SET domain 1): ExTRI2; PMID 26289642
- BIK (BCL2 interacting killer): ExTRI2; PMID 23832113
- CXCL8 (C-X-C motif chemokine ligand 8): ExTRI2; PMID 36221131
- FN1 (fibronectin 1): ExTRI2 (1 up, 1 down); PMID 30662612, 31494106
- NPEPPS (aminopeptidase puromycin sensitive): ExTRI2; PMID 18640093
- RCAN1 (regulator of calcineurin 1): ExTRI2, NTNU Curated (0 up, 2 down); PMID 21606195
- MYOD1 (myogenic differentiation 1): ExTRI2 (0 up, 2 down); PMID 33554216
- IRAK1 (interleukin 1 receptor associated kinase 1): ExTRI2; PMID 30831269
- MYC (MYC proto-oncogene, bHLH transcription factor): ExTRI2, NTNU Curated; PMID 25238097
- BCL6 (BCL6 transcription repressor): ExTRI2; PMID 26787899
- SFTPC (surfactant protein C): ExTRI2, DoRothEA_A; PMID 11358962
- SFTPB (surfactant protein B): ExTRI2; PMID 31240265
- NPY (neuropeptide Y): ExTRI2; PMID 27088802
- DCTN6 (dynactin subunit 6): ExTRI2; PMID 28232582
- SOX17 (SRY-box transcription factor 17): ExTRI2; PMID 20713518
- IFNG (interferon gamma): ExTRI2; PMID 25238097
- HIP1R (huntingtin interacting protein 1 related): ExTRI2, TRRUST, SIGNOR (0 up, 5 down); PMID 23884370, 27224915
- IL21 (interleukin 21): ExTRI2; PMID 24859450
- JUN (Jun proto-oncogene, AP-1 transcription factor subunit): ExTRI2; PMID 25238097
- NKX2-5 (NK2 homeobox 5): ExTRI2, GEREDB, NTNU Curated (0 up, 4 down); PMID 20713518, 23766104
- LHX3 (LIM homeobox 3): ExTRI2 (0 up, 2 down); PMID 19797899
- CD274 (CD274 molecule): ExTRI2; PMID 35165282
- GNG7 (G protein subunit gamma 7): ExTRI2; PMID 30409062, 33139493
- CDKN1B (cyclin dependent kinase inhibitor 1B): ExTRI2 (0 up, 2 down); PMID 35904197, 28232582
- CD22 (CD22 molecule): ExTRI2, GOA (0 up, 2 down); PMID 30111844
- IL1B (interleukin 1 beta): ExTRI2; PMID 35043753, 31318658
- NPPB (natriuretic peptide B): ExTRI2; PMID 21606195
- SATB1 (SATB homeobox 1): ExTRI2; PMID 30643266
- TNFAIP3 (TNF alpha induced protein 3): ExTRI2; PMID 32309216
- PPARGC1A (PPARG coactivator 1 alpha): ExTRI2; PMID 26504089
- ADRB3 (adrenoceptor beta 3): ExTRI2; PMID 31699980
- CDKN1A (cyclin dependent kinase inhibitor 1A): ExTRI2, DoRothEA_A (4 up, 1 down); PMID 28232582, 28550168
- PAX5 (paired box 5): ExTRI2; PMID 37335685
- PCK1 (phosphoenolpyruvate carboxykinase 1): ExTRI2; PMID 26504089
- NLRP3 (NLR family pyrin domain containing 3): ExTRI2; PMID 35180562, 31318658
- TSPAN8 (tetraspanin 8): ExTRI2; PMID 30523786
- PTK2B (protein tyrosine kinase 2 beta): ExTRI2; PMID 32693640
- TMPRSS2 (transmembrane serine protease 2): ExTRI2; PMID 36139541
- CCNE2 (cyclin E2): ExTRI2; PMID 30935821
- G6PC1 (glucose-6-phosphatase catalytic subunit 1): ExTRI2; PMID 26504089
- NOX4 (NADPH oxidase 4): ExTRI2; PMID 31494106
- S1PR2 (sphingosine-1-phosphate receptor 2): ExTRI2 (0 up, 4 down); PMID 26729899, 26989186, 29615404
- HCG11 (HLA complex group 11): ExTRI2; PMID 31310044
- JAG1 (jagged canonical Notch ligand 1): ExTRI2 (0 up, 2 down); PMID 29141232
- GZMB (granzyme B): ExTRI2; PMID 25238097
- ICOS (inducible T cell costimulator): ExTRI2; PMID 24859450
- ADRB2 (adrenoceptor beta 2): ExTRI2 (0 up, 2 down); PMID 37663229
- CSF1R (colony stimulating factor 1 receptor): ExTRI2, TFactS, SIGNOR, DoRothEA_A (0 up, 7 down); PMID 15286807, 16781947, 18799727

Targets with no sign in the literature, given a positive sign by the database's default rules (36):
- SNAI1 (snail family transcriptional repressor 1): ExTRI2; PMID 32530809
- FOXA1 (forkhead box A1): ExTRI2; PMID 32934200
- PLCB1 (phospholipase C beta 1): ExTRI2; PMID 30409062
- HIF1A (hypoxia inducible factor 1 subunit alpha): ExTRI2; PMID 36016656
- RELN (reelin): GEREDB; PMID 20711475
- GATA3 (GATA binding protein 3): ExTRI2; PMID 32934200
- PVT1 (Pvt1 oncogene): ExTRI2; PMID 35098439
- VAV3 (vav guanine nucleotide exchange factor 3): ExTRI2; PMID 30409062
- CCR1 (C-C motif chemokine receptor 1): ExTRI2; PMID 30409062
- DAB1 (DAB adaptor protein 1): ExTRI2; PMID 20711475
- WLS (Wnt ligand secretion mediator): ExTRI2; PMID 31611379
- PDPN (podoplanin): ExTRI2; PMID 17428829
- IL2 (interleukin 2): TFactS, DoRothEA_A; PMID 12692134
- CD19 (CD19 molecule): ExTRI2; PMID 32309216, 27056922
- AKT1 (AKT serine/threonine kinase 1): ExTRI2; PMID 35000528
- TCF4 (transcription factor 4): DoRothEA_A
- ADCY5 (adenylate cyclase 5): ExTRI2; PMID 30409062
- MFHAS1 (multifunctional ROCO family signaling regulator 1): ExTRI2; PMID 9973190
- IL10 (interleukin 10): ExTRI2; PMID 33995361
- CDH1 (cadherin 1): ExTRI2; PMID 32530809
- BDNF (brain derived neurotrophic factor): ExTRI2; PMID 36316156
- CDK6 (cyclin dependent kinase 6): ExTRI2; PMID 32584787
- CDK4 (cyclin dependent kinase 4): ExTRI2; PMID 35098439
- KRAS (KRas proto-oncogene, GTPase): ExTRI2; PMID 27441287
- NEXN (nexilin F-actin binding protein): ExTRI2; PMID 31611379
- CASP1 (caspase 1): ExTRI2; PMID 31318658
- TGFB1 (transforming growth factor beta 1): ExTRI2; PMID 31177814
- FGF18 (fibroblast growth factor 18): ExTRI2; PMID 23946441
- NOS3 (nitric oxide synthase 3): ExTRI2; PMID 35000528
- PTEN (phosphatase and tensin homolog): ExTRI2; PMID 27441287
- TP53 (tumor protein p53): ExTRI2; PMID 35098439
- RBMS3 (RNA binding motif single stranded interacting protein 3): ExTRI2; PMID 31611379
- PKLR (pyruvate kinase L/R): ExTRI2; PMID 31623628
- TIMP3 (TIMP metallopeptidase inhibitor 3): ExTRI2; PMID 32744429
- MMP9 (matrix metallopeptidase 9): ExTRI2; PMID 35904197
- ESR1 (estrogen receptor 1): ExTRI2; PMID 32934200
